Pathway figure: DNA virus stimulation of the mitogen-activated protein kinase extracellular signal-regulated kinase (MAPK-ERK) cascade
Paper: Human DNA Virus Exploitation of the MAPK-ERK Cascade. Jeanne K. DuShane, et al. Int J Mol Sci. 2019 Jul;20(14):3427. PMC6679023, F1

Caption: DNA virus stimulation of the mitogen-activated protein kinase extracellular signal-regulated kinase (MAPK-ERK) cascade. Viral stimulation of the MAPK-ERK pathway induces sequential phosphorylation of the core kinase of the MAPK-ERK signaling mechanism: Raf, MAPK/ERK kinase (MEK), and ERK. Upon activation of this pathway, multiple responses can be induced to help facilitate viral infection including promoting cell survival, cell cycle dysregulation, enhancement of viral replication, or alterations to host immune responses. Abbreviations: BK polyomavirus (BKPyV), Epstein-Barr virus (EBV), human adenovirus (HAdV), hepatitis B virus (HBV), human papillomavirus (HPV), herpes simplex virus 1 (HSV-1), herpes simplex virus 2 (HPV-2), JC polyomavirus (JCPyV), Kaposi’s sarcoma-associated virus (KSHV), vaccinia virus (VACV). Created with BioRender.
